van (ZFIN:ZDB-GENE-070117-2451)
Organism: Danio rerio
Type: Gene Ontology causal activity model

Annotated activities:
- ZDB-GENE-070117-2451 acts causally upstream of or within developmental pigmentation [PMID 9007256]